Causal activity model. Organism: Danio rerio.

1. activity of mon1a [mutant phenotype: PMID 40174224]
   is causally upstream of or within digestive tract development [mutant phenotype: PMID 40174224]

2. activity of grwd1 [mutant phenotype: PMID 40174224]
   is causally upstream of or within digestive tract development [mutant phenotype: PMID 40174224]

Gene products: grwd1, mon1a

Model: Digestive tract development enabled by grwd1 and mon1a Drer